FAN1-MLH1 interaction affects the repair of ICLs and slipped-DNA repeats
FAN1-MLH1 interaction affects repair of DNA interstrand cross-links and slipped-CAG/CTG repeats. Antonio Porro, et al. Sci Adv. 2021 Jul;7(31):eabf7906. PMC8324060, F6

Summary of the FAN1-MLH1 complex interaction and a plausible model for its involvement in ICL and slip-out repair. (A) Scheme of the FAN1-MLH1 interaction in different states of wt or mutated FAN1. Protein orientation is unknown and arbitrarily presented for ease. (B) Left: FAN1 is subjected to CDK-mediated phosphorylation at S126 located within the MIP box. Right: Regulation of FAN1-MLH1 interaction through the cell cycle and in response to ICL damage. (C) Top: The FAN1-MLH1 complex localizes to ICL damaged chromatin to preserve genome stability and ensure cell viability. In cells, devoid of the FAN1-MLH1 interaction aberrant ICL repair and cell death ensues. Inactivation of FAN1’s endo- and exonuclease activities by mutating D960A or inhibition of FAN1 dimerization, affecting FAN1’s endo- but not exonucleolytic activity, would alleviate the toxicity of the FAN1 MIP/MIM-mutated variant and promote cell proliferation and survival. Bottom: Inhibition of the FAN1-MLH1 interaction (MIP*/MIM*) blocks repair of slipped-DNAs. Repair defects were rescued when the MLH1-interacting–defective FAN1 was also defective either in both its endonuclease activities or in dimer formation (endo- but not exonuclease defective). Therefore, the regulatory aspects of the FAN1 binding to MLH1 aligns the pathway of ICL repair with that of slipped-DNA processing. Mutations: MIP*, Y128A/F129A; MIM*, L155A/L159A; nd*, D960A; dim*, K525E/R526E/K528E.
